Organism: Homo sapiens
Type: enzyme
EC: 3.2.1.17
Location: Secreted (Probable)
General function: Involved in lysozyme activity
Specific function: Hydrolysis of (1->4)-beta-linkages between N- acetylmuramic acid and N-acetyl-D-glucosamine residues in a peptidoglycan and between N-acetyl-D-glucosamine residues in chitodextrins
Domains: Lys (PF00062)

Associated metabolites:
N-Acetyl-D-glucosamine

Gene Ontology:
Function: lysozyme activity; hydrolase activity, acting on glycosyl bonds; hydrolase activity, hydrolyzing o-glycosyl compounds; hydrolase activity; catalytic activity
Process: catabolic process; cell wall macromolecule catabolic process; metabolic process

References:
PMID 15489334, PMID 12975309, PMID 10213461, PMID 16014814

Protein: Lysozyme-like protein 6 (gene LYZL6, UniProt O75951, HMDBP10636, locus 17q11.2)